RHEA:71007: L-tryptophan(in) + L-phenylalanine(out) = L-tryptophan(out) + L-phenylalanine(in)

Left side:
- L-tryptophan [L-tryptophan zwitterion] (inside): CHEBI:57912; formula C11H12N2O2, charge 0; SMILES [NH3+][C@@H](Cc1c[nH]c2ccccc12)C(=O)[O-]
- L-phenylalanine [L-phenylalanine zwitterion] (outside): CHEBI:58095; formula C9H11NO2, charge 0; SMILES [NH3+][C@@H](Cc1ccccc1)C(=O)[O-]
Right side:
- L-tryptophan [L-tryptophan zwitterion] (outside): CHEBI:57912; formula C11H12N2O2, charge 0; SMILES [NH3+][C@@H](Cc1c[nH]c2ccccc12)C(=O)[O-]
- L-phenylalanine [L-phenylalanine zwitterion] (inside): CHEBI:58095; formula C9H11NO2, charge 0; SMILES [NH3+][C@@H](Cc1ccccc1)C(=O)[O-]
Reaction SMILES (left to right): [NH3+][C@@H](CC1=CNC2=C1C=CC=C2)C(=O)[O-].[NH3+][C@@H](CC1=CC=CC=C1)C(=O)[O-]>>[NH3+][C@@H](CC1=CNC2=C1C=CC=C2)C(=O)[O-].[NH3+][C@@H](CC1=CC=CC=C1)C(=O)[O-]
Status: approved, transport across a membrane, chemically balanced.

Enzymes curated in Swiss-Prot (9 proteins, 5 organisms):
- Homo sapiens (Human): SLC7A5, Large neutral amino acids transporter small subunit 1 (Q01650; experimental; PMID:11847106, PMID:12117417); SLC7A8, Large neutral amino acids transporter small subunit 2 (Q9UHI5; experimental; PMID:11847106, PMID:15081149)
- Mus musculus (Mouse): Slc7a8, Large neutral amino acids transporter small subunit 2 (Q9QXW9; by similarity); Slc7a5, Large neutral amino acids transporter small subunit 1 (Q9Z127; by similarity)
- Oryctolagus cuniculus (Rabbit): SLC7A5, Large neutral amino acids transporter small subunit 1 (Q7YQK4; by similarity); SLC7A8, Large neutral amino acids transporter small subunit 2 (Q9N1Q4; by similarity)
- Pongo abelii (Sumatran orangutan) (Pongo pygmaeus abelii): SLC7A8, Large neutral amino acids transporter small subunit 2 (Q5RAE3; by similarity)
- Rattus norvegicus (Rat): Slc7a5, Large neutral amino acids transporter small subunit 1 (Q63016; by similarity); Slc7a8, Large neutral amino acids transporter small subunit 2 (Q9WVR6; by similarity)

Literature: PMID:11847106
